Stress Relief Techniques: p38 MAPK Determines the Balance of Cell Cycle and Apoptosis Pathways
Stress Relief Techniques: p38 MAPK Determines the Balance of Cell Cycle and Apoptosis Pathways. Robert H. Whitaker, et al. Biomolecules. 2021 Oct;11(10):1444. PMC8533283, F1

The stress activated p38 pathway. Cellular stress activates multiple upstream kinases such as MKK3/4. These upstream kinases phosphorylate and activate p38. Immediately downstream, p38 phosphorylates and activates MAPKAP-K2/3 (MK2/3). Both p38 and MK2/3 phosphorylate and inhibit the CDK-activating phosphatases, CDC25, to regulate cell cycle transitions.

Possible Homo sapiens genes, matched automatically to the figure's text: AIMP2, CRK, MAPK14, MAPK1, GRAP2, AHSA1, POLDIP2, MAPK11, MAPK12, MAPK13, KCNA2, MAPKAPK2, KCNA3, MAPKAPK3, CDC25C, RASGRF1, CDC25A, CDC25B
